MIBiG BGC0002102: pladienolide B

Organism: Streptomyces platensis (NCBI taxon 58346)
Biosynthetic class: PKS
Locus: MN974405.1, positions 1-66051. Evidence linking the locus to the compound: Knock-out studies
Annotation: completeness unknown, quality questionable.

Compounds
pladienolide B: SMILES CCC(C(C)C1C(O1)CC(C)/C=C/C=C(\C)/C2C(/C=C/C(C(CCC(CC(=O)O2)O)(C)O)OC(=O)C)C)O; bioactivity: cytotoxic at 2.2 nanomolar; database ids npatlas:NPA008881

Genes, in cluster order
pldAI (QOD94996.1; 6543 aa, + strand): PldAI. predicted role: biosynthetic; domain order PKS_KS(Hybrid-KS) - PKS_AT - PKS_PP - PKS_KS(Modular-KS) - PKS_AT - PKS_KR - ACP - PKS_KS(Modular-KS) - PKS_AT - PKS_DH - PKS_KR - ACP - PKS_KS(Modular-KS) - PKS_AT - PKS_DH - PKS_ER - PKS_KR - PKS_PP - PKS_Docking_Cterm
pldAII (QOD94997.1; 2373 aa, + strand): PldAII. predicted role: biosynthetic; domain order PKS_Docking_Nterm - PKS_KS(Modular-KS) - PKS_AT - PKS_DH - PKS_KR - ACP - PKS_KS(Modular-KS)
pldAIII (QOD94998.1; 4597 aa, + strand): PldAIII. predicted role: biosynthetic; domain order PKS_AT - PKS_DH - PKS_KR - PKS_PP - PKS_KS(Modular-KS) - PKS_AT - PKS_KR - PKS_PP - PKS_KS(Modular-KS) - PKS_AT - PKS_DH - PKS_KR - PKS_PP
pldAIV (QOD94999.1; 3712 aa, + strand): PldAIV. predicted role: biosynthetic; domain order PKS_KS(Modular-KS) - PKS_AT - PKS_KR - ACP - PKS_KS(Modular-KS) - PKS_AT - PKS_DH - PKS_ER - PKS_KR - PKS_PP - PKS_Docking_Cterm
pldAV (QOD95000.1; 1808 aa, + strand): PldAV. predicted role: biosynthetic; domain order PKS_Docking_Nterm - PKS_KS(Modular-KS) - PKS_AT - PKS_KR - PKS_PP - Thioesterase
pldB (QOD95001.1; 399 aa, + strand): PldB. predicted role: biosynthetic, additional; domains p450
pldC (QOD95003.1; 407 aa, - strand): PldC. predicted role: biosynthetic, additional; domain order Condensation_Starter
pldD (QOD95002.1; 462 aa, - strand): PldD. predicted role: biosynthetic, additional
pldR (QOD95004.1; 902 aa, - strand): PldR. predicted role: regulatory

References: PMID 34094178, doi:10.7164/antibiotics.57.188